Text mining of the figure suggests these Homo sapiens genes: TLR4, ARID5A, WWP1, STAT3
Text mining of the figure suggests these Mus musculus genes: Tlr4, Arid5a, Wwp1, Stat3

Caption: Regulatory pathways for Arid5a under TLR4 signaling. The schematic diagram shows the gene expression of Arid5a (black arrow) induced by the TLR4/IKK/NF-κB and IL-6/STAT3 signaling pathways. LPS-bound TLR4 leads to the release of NF-κB from the IKK complex and activates Arid5a and other inflammatory genes, such as Il-6. Arid5a then stabilizes Il-6 mRNA (blue arrow), increasing the production of IL-6. Another pathway shows the posttranscriptional regulation of Arid5a mRNA (blue arrow), in which TLR4 signaling stimulates MKP-1, which in turn directs AUF-1 to translocate to the cytoplasm. Cytoplasmic AUF-1 binds to AU-rich elements present in the 3′UTR of the Arid5a mRNA transcript, which results in destabilization of the Arid5a mRNA (blue arrow). The LPS/TLR4 pathway activates p38, leading to phosphorylation of the Arid5a protein at serine residues 253, 433, and 458. This phosphorylation is associated with the ubiquitination of Arid5a at lysines 80 and 89 by WWP1 E3 ligase and subsequent degradation of the protein.
Paper: Arid5a Regulation and the Roles of Arid5a in the Inflammatory Response and Disease. Kishan Kumar Nyati, et al. Front Immunol. 2019;10:2790. PMC6906145, F1
Pathway figure: Regulatory pathways for Arid5a under TLR4 signaling
